MNXR180254: RXN-3184

Reaction: N-(2-oxindole-3-acetyl)-L-aspartic acid = (indol-3-yl)acetyl-L-aspartate + H2O
Not balanced or not checked.
Compounds:
- N-(2-oxindole-3-acetyl)-L-aspartic acid (MNXM6756; chebi:136722), C14H14N2O6, charge 0, SMILES O=C(O)C[C@H](NC(=O)CC1C(=O)NC2=C1C=CC=C2)C(=O)O
- (indol-3-yl)acetyl-L-aspartate (MNXM8730; chebi:133482), C14H12N2O5, charge -2, SMILES O=C([O-])C[C@H](NC(=O)CC1=CNC2=CC=CC=C12)C(=O)[O-]
- H2O (WATER; mnx:WATER), H2O, charge 0, SMILES [H]O[H]

The same reaction in each source database:
- ModelSEED rxn33013 (RXN-3184; rxn1128_p): H2O + IAA-Asp = 2 H+ + 2-oxindole-3-acetyl-asp
- ModelSEED rxn33014 (RXN-3184; rxn1128_c): H2O + IAA-Asp = 2 H+ + 2-oxindole-3-acetyl-asp
